C78-alpha-mycolate-pks13 (cpd22497) in ModelSEED biochemistry

formula C78H151O2R, charge 0; SMILES *C(=O)C(CCCCCCCCCCCCCCCCCCCCCCCCCC)[C@H](O)CCCCCCCCCCCCCCCC1CC1CCCCCCCCCCC1CC1CCCCCCCCCCCCCCCCCC

Synonyms: a C78-alpha-mycolate-[pks13]

MetaCyc C78-alpha-mycolate-pks13

Formed in:
- 2 H+ + 3-oxo-C78-alpha-mycolate-pks13 <=> C78-alpha-mycolate-pks13 (rxn26565, EC 1.-.-.-)
Consumed in:
- C78-alpha-mycolate-pks13 + D-mannopyranosyl-1-phosphoheptaprenol <=> 6-O-mycolyl-beta-D-mannopyranosyl-1-phosphoheptaprenol + Polyketide-ACP-Proteins (rxn26608)
- C78-alpha-mycolate-pks13 + D-mannopyranosyl-1-phosphoheptaprenol <=> H+ + RH + 6-O-mycolyl-beta-D-mannopyranosyl-1-phosphoheptaprenol (rxn44923)
- Acceptor + C78-alpha-mycolate-pks13 <=> Donor-H2 (rxn46046)